[mycofactocin precursor peptide]-C-terminal glycyl-N-{[2-(4-hydroxyphenyl)ethenyl]-3-methylbutanamide} (cpd43083) in ModelSEED biochemistry

Formed in:
- S-Adenosyl-L-methionine + [mycofactocin precursor peptide]-C-terminal glycyl-L-valyl-L-tyrosine <=> CO2 + L-Methionine + 5'-Deoxyadenosine + [mycofactocin precursor peptide]-C-terminal glycyl-N-{[2-(4-hydroxyphenyl)ethenyl]-3-methylbutanamide} (rxn55875)
Consumed in:
- S-Adenosyl-L-methionine + Donor-H2 + [mycofactocin precursor peptide]-C-terminal glycyl-N-{[2-(4-hydroxyphenyl)ethenyl]-3-methylbutanamide} <=> L-Methionine + H+ + 5'-Deoxyadenosine + Sulfur-Acceptors + [mycofactocin precursor peptide]-C-terminal glycyl-N-{5-[(4-hydroxyphenyl)methyl]-4,4-dimethyl-2-oxopyrrolidin-3-yl}acetamide (rxn55877)